EC 3.4.21.46: complement factor D (BRENDA) (part 2 of 3)
Reaction: selective cleavage of Arg-/-Lys bond in complement factor B when in complex with complement subcomponent C3b or with cobra venom factor
Variants in Homo sapiens: S94Y (6fold increase in turnover number) [Kim 1995]; S94Y/T214/S215W (the triple mutant has a turnover number that is 16fold higher than that of wild type factor D) [Kim 1995]; T214S/S215W (more than 16fold incerease of the ratio of turnover number/KM-value) [Kim 1995]; T638G (factor D deficient mutant) [Sprong 2006]; T640C (factor D deficient mutant) [Sprong 2006]; C25A has increased activity compared to the native VEGF-DDELTANDELTAC. Efficiently binds to the soluble receptor VEGFR-2/IgGFc. The C25A mutant behaves mainly as a monomeric protein on SDS-PAGE under reducing conditions but as a dimeric protein under non-reducing conditions. It induces VEGFR-2 Tyr-1175 phosphorylation [Toivanen 2009]; C25A/P43S has biological activity comparable to that of the native protein in Ba/F3-VEGFR-2 cells [Toivanen 2009]; C25I is mainly in a presumably covalently bound dimeric form [Toivanen 2009]; C25L has increased activity compared to the native VEGF-DDELTANDELTAC, the C25L mutant is the most active mutant and is mainly in a presumably covalently bound dimeric form, has highest affinity to bind soluble receptor VEGFR-2/IgGFc. It induces VEGFR-2 Tyr-1175 phosphorylation [Toivanen 2009]; C25V is mainly in a presumably covalently bound dimeric form [Toivanen 2009]; C44A does not bind to the soluble receptor VEGFR-2/IgGFc [Toivanen 2009]; C53A does not bind the soluble receptors VEGFR-2/IgGFc and VEGFR-3/IgGFc [Toivanen 2009]; C53A does not bind to the soluble receptor VEGFR-2/IgGFc [Toivanen 2009]; G51C can not induce cell survival, has increased dimer to monomer ratio [Toivanen 2009]; P43S can not induce cell survival [Toivanen 2009]; R22I can not induce cell survival [Toivanen 2009]; R22I/C25L has biological activity comparable to that of the native protein in Ba/F3-VEGFR-2 cells, has increased dimer to monomer ratio [Toivanen 2009]; R22L can not induce cell survival [Toivanen 2009]; R22L/C25L has biological activity comparable to that of the native protein in Ba/F3-VEGFR-2 cells, has increased dimer to monomer ratio [Toivanen 2009]; H133A (catalytically inactive) [Forneris 2010]; R115C (activity like wild type) [Forneris 2010]; R157A (catalytically inactive) [Forneris 2010]; R202A (putative interaction with Glu230 in factor B, cleavage of factor B reduced to 20%, activity against peptides threefold increased) [Forneris 2010]; S183A (catalytically inactive) [Forneris 2010]; V203D (very low activity) [Forneris 2010]; R202A (site-directed mutagenesis, the mutation R202A removes the Arg202-Asp177 salt bridge, the mutant variant has enhanced activity towards artificial peptides compared to the wild-type enzyme and simultaneously displays active and inactive conformations of the active site. Ensemble refinement reveals pronounced disorder in the exosite loops for this enzyme variant, reminiscent of thrombin in the absence of the stabilizing Na+ ion, structure analysis) [Forneris 2014]
Variants in Homo sapiens: S183A (site-directed mutagenesis, structure analysis) [Forneris 2014]; S81Y/T198S/S199W (site-directed mutagenesis, the mutation causes steric hindrance of Trp199 resulting in pronounced rearrangement of the proteinase active-site region, structure analysis) [Forneris 2014]
Subunits in Homo sapiens: monomer (x * 25000, SDS-PAGE) [Davies 1979]; monomer (x * 24000, SDS-PAGE) [Catana 1991]; monomer (x * 23000, SDS-PAGE) [Miyata 1990]; monomer (x * 24376, calculation from nucleotide sequence) [Volanakis 1993]; homodimer SDS-PAGE and immunoblotting. VEGF-DDeltaNDeltaC homodimer is antiparallel and has an elongated shape but is flat at the central part. It has three subunit interface cysteines C25, C44 and C53 [Toivanen 2009]
Molecular weight in Homo sapiens: 25000 Da (x * 25000, SDS-PAGE) [Davies 1979]; 22900 Da (equilibrium sedimentation) [Volanakis 1977]; 24000 Da (x * 24000, SDS-PAGE) [Catana 1991]; 23000 Da (x * 23000, SDS-PAGE) [Miyata 1990]; 24376 Da (x * 24376, calculation from nucleotide sequence) [Volanakis 1993]; 21000 Da (Westernblot) [Oda 2004]
pI in Homo sapiens: 7.1-7.2 [Oda 2004]
Stability in Homo sapiens: freezing and thawing causes approximately 30% loss of activity [Reid 1981]
Storage in Homo sapiens: -70°C, no aggregation occurs, stable [Reid 1981]; 4°C, 0.1 M Tris-HCl, 0.2 M NaCl, 2 mM EDTA, pH 8.0, 0.02% w/v NaN3, several months, about 10% loss of activity [Reid 1981]
Crystal structure in Homo sapiens: crystal structure of profactor D [Jing 1999]; wild type and mutant factor D, expression in CHO cells [Kim 1995]; structure of diisopropyl fluorophosphate-inhibited factor D [Cole 1997]; structure of native factor D and a complex formed with isatoic anhydride inhibitor [Jing 1998]; S183A mutant protein in complex with pro-convertase C3bB [Forneris 2010]; wild-type enzyme, mutants R202A and S81Y/T198S/S199W, and enzyme mutant S183A in ternary complex with C3bB, hanging drop vapour diffusion technique, mixing of 10 mg/ml protein solution with reservoir solution consisting of 15% w/v PEG 6000, 50 mM MES-NaOH pH 6.0, 18°C, 6 days, X-ray diffraction structure determination and analysis at 1.8 A, 2.8 A, 2.0 A, and 3.5 A resolution, respectively, molecular replacement and ensemble refinement [Forneris 2014]; purified enzyme in complex with anti-factor D Fab fragment, sitting drop vapor diffusion method, 30 mg/ml protein in 20 mM HEPES, pH 7.2, and 200 mM NaCl, is mixed with an equal volume of crystallization buffer containing 0.1 M Tris-HCl, pH 8.5, 0.2 M ammonium phosphate, 50% 2-methyl-2,4-pentanediol, and 0.01 M hexamine cobalt(III) chloride, 6 days, 4°C, X-ray diffraction structure determination and analysis at 2.4 A resolution [Katschke 2012]; in complex with inhibitors, vapor diffusion method, using 22 or 27% (w/v) PEG3350, 50 mM NaCl and 100 mM HEPES/NaOH, pH 7.5 at 20°C [Lorthiois 2017]; in complex with inhibitors, sitting drop vapor diffusion method, using 25% (w/v) PEGME 3350, 100 mM Bis-Tris pH 5.5 or 30% (w/v) PEG MME 2000, 0.1 M thiocyanate [Karki 2019]
Cloning in Homo sapiens: gastric cells transiently transfected with the pGL3-based vegf-D reporter gene construct vegf-D(-2011/+110), which comprises nucleotides -2011/+110 of the human vegf-D gene [Schaefer 2008]; mutants transiently transfected into 293T cells. The native VEGF-DDELTANDELTAC and mutants expressed in a larger scale in insect cells using BVboostFG baculovirus expression system [Toivanen 2009]; baculoviral VEGF-D or adenoviral VEGF-D expressed in the rabbit eye. VEGF-D expression shows a similar pattern in the retina and retinal pigment epithelium layer after baculoviral and adenoviral transduction. At 6 days after gene transfer, both viruses show dose-dependent increase in the expression of human VEGF-D in the vitreous humour [Kinnunen 2009]; expressed in breast cancer cell lines MDA-MB-468 and MCF-7 cells [Ahmad 2011]; expressed in HEK293-E cells [Forneris 2010]; transient expression of wild-type and mutant enzymes in HEK-293-E cells from pUPE.05.05 expression vectors, the recombinant proteins are secreted [Forneris 2014]; expressed in HeLa S3 cells [Huang 2015]; expressed in Escherichia coli [Karki 2019]
Purification in Homo sapiens: Sephacryl S-100 and DEAE Sepharose fast flow column chromatography, 4°C [Oda 2004]; VEGF-DDELTANDELTAC and the three cysteine mutants purified by metal affinity chromatography [Toivanen 2009]; cation-exchange chromatography,gelfiltration [Forneris 2010]; recombinant soluble wild-type and mutant enzymes from HEK-293-E cells by cation exchange chromatography and gel filtration [Forneris 2014]; enzyme and inhibitor by gel filtration [Katschke 2012]; HisTrap column chromatography [Huang 2015]
Application in Homo sapiens: medicine (VEGF-D plays an essential role in tumoral lymphangiogenesis and lymphatic spread, VEGF-D expression, and the intratumoral lymphatics may be clinically useful indicators for prognostic evaluation in patients with epithelial ovarian carcinoma) [Li 2009]; medicine (is linked to the control of lymphangiogenesis and lymphatic metastasis. Epigenetic control of histone acetylation represents an important determinant of vegf-D gene expression in cancer cells) [Schaefer 2008]; medicine (PDGF-D is present in the neointima of the arteriopathy of chronic allograft nephropathy, where it can engage PDGF-Rbeta to promote mesenchymal cell migration, proliferation, and neointima formation. PDGF-D may engage the PDGF-Rbeta to promote interstitial injury in chronic allograft injury) [Liu 2008]; medicine (intravitreal VEGF-D gene transfer causes blood-retina barrier breakdown but not neovessel formation in the rabbit eye. Inflammation-like alterations in the choriocapillaries are observed in the baculoviral VEGF-D-treated eyes, but not in adenoviral VEGF-D-treated eyes at 6 days after gene transfer) [Kinnunen 2009]; medicine (serum VEGF-D levels are a good biomarker for lymphatic involvement in patients with lympangioleiomyomatosis) [Glasgow 2009]; medicine (by downregulation of VEGF-D expression in a lung tumor mouse model using Deguielin, a rotenoid of the flavonoid family, tumor-associated lymphangiogenesis and lymphatic metastasis are suppressed) [Hu 2010]; drug development (the enzyme's exosite is a target for design of specific inhibitors for inhibition of the pathway complement activation in advanced dry age-related macular degeneration) [Katschke 2012]
Names used in Homo sapiens: factor D [Harris 2005, Forneris 2014, Katschke 2012, Vulpetti 2018, Lorthiois 2017]; fD [Harris 2005]; vascular endothelial growth factor D [Li 2009, Schaefer 2008, Kinnunen 2009]; VEGF-D [Li 2009, Schaefer 2008, Toivanen 2009, Kinnunen 2009, Glasgow 2009, Hu 2010, Deng 2009]; PDGF-D [Liu 2008, Ahmad 2011, Huang 2015]; platelet-derived growth factor D [Liu 2008, Huang 2015]; vascular endothelial growth factor [Toivanen 2009]; factor D (complement) [Forneris 2010]; CFD [Ezure 2019]

Protein in Mus musculus: with factor D deficiency [Elliott 2004]; Cfd (P03953) (six week old, male, LDL receptor-deficient) [Recinos 2004]; studied in [Takahashi 2010, Degn 2014, Cresci 2015, McCullough 2018]; Cfd (Q3UP47) [Song 2016]
Natural substrates and products in Mus musculus: complement component C3bB + H2O -> ? [McCullough 2018]; complement factor B + H2O -> ? [McCullough 2018, Song 2016]
Function in Mus musculus: metabolism (in humans neither MASP-1 nor MASP-3 are required for alternative pathway function. During MASP-1/-3 deficiency significant alternative pathway activity remains, indicating that mature factor D is present in the absence of MASP-1/-3) [Degn 2014]; influence of buffer composition on the activity of the alternative pathway of complement activation in mice in the presence and the absence of the Masp1 gene products, overview [Degn 2014]; physiological function (mature factor D is required for the alternative complement pathway) [Degn 2014]; malfunction (deficiency of factor D leads to exacerbated liver injury and inflammatory cells. The absence of Factor D and lack of C3b/iC3b/C3c deposition following CCl4-induced injury is associated with more severe and prolonged liver injury) [Cresci 2015]; physiological function (alternative complement pathway component Factor D contributes to efficient clearance of tissue debris following acute CCl4-induced injury in the liver. Acute toxic injury to the liver results in the death of hepatocytesby necrosis and apoptosis. If removal of damaged tissue is inadequate and injury persists, reorganization of the extracellular matrix is impaired) [Cresci 2015]; physiological function (the enzyme protects mice from ethanol-induced inflammation and liver injury. The enzyme contributes to the maintenance of tissue homeostasis during chronic ethanol by facilitating the clearance of apoptotic cells) [McCullough 2018]; physiological function (enzyme overexpression promotes adipocyte differentiation, increasesC3a production, and leads to induction of C3a receptor target gene expression) [Song 2016]
Expression in Mus musculus: up-regulated (enzyme expression is increased during adipocyte differentiation) [Song 2016]
Source tissue in Mus musculus: serum [Elliott 2004]; liver [Recinos 2004, Cresci 2015]; blood [Takahashi 2010]; hepatocyte [Cresci 2015]; 3T3-F442A cell [Song 2016]; 3T3-L1 cell [Song 2016]; adipocyte [Song 2016]; C3H10T1/2 cell [Song 2016]
Post-translational modification in Mus musculus: proteolytic modification (complement factor D is a zymgen with the activation peptide QPRGR at its N-terminus. Mannose-binding lectin-associated serine protease-1 and -3 (Masp 1/3) deficient mice fail convert pro-complement factor D in its active form. Mannose-binding lectin-associated serine protease-1 converts pro-complement factor D in vitro indicating that mannose-binding lectin-associated serine protease-1 (MASP-1) is an essential protease for activating complement factor D) [Takahashi 2010]
Cloning in Mus musculus: Df-deficient mice show protection against the development of proliferative renal disease [Elliott 2004]; factor D gene expression is upregulated by western diet [Recinos 2004]; expressed in HEK-293T cells [Song 2016]
Names used in Mus musculus: Df [Elliott 2004]; Adipsin [Recinos 2004, Song 2016]; factor D [Recinos 2004, Takahashi 2010, Cresci 2015, McCullough 2018]; alternative complement pathway component Factor D [Cresci 2015]; CFD [Song 2016]

Protein in Oncorhynchus mykiss: rainbow trout [Lovoll 2006]
Natural substrates and products in Oncorhynchus mykiss: complement factor B + H2O -> Bb fragment + Ba fragment [Lovoll 2006]
Substrates and products in Oncorhynchus mykiss: complement factor B + H2O -> Bb fragment + Ba fragment (expression patterns of complement factor D during development of Oncorhynchus mykiss analyzed, maternal transfer suggested) [Lovoll 2006]; complement factor B + H2O -> Bb fragment + Ba fragment (expression patterns of complement factor D during development studied, maternal transfer suggested) [Lovoll 2006]
Specific activity in Oncorhynchus mykiss: immunohistological detection between day 7 and 35 post-fertilization, transcripts detected at day 28, peaking at day 84 and 98 post-fertilization [Lovoll 2006]; immunohistological detection in homogenates from all sampled time-points including day 0 post-fertilization, transcripts detected at day 28, peaking at day 84 and 98 post-fertilization [Lovoll 2006]; protein not detected until day 77 post-fertilization, transcription starting at day 28 and peaking at day 84 and 98 post-fertilization [Lovoll 2006]; transcript levels steadily increased from day 28 post-fertilization to hatch, immunohistological detection of Df protein in homogenates from all sampled time-points including day 0 post-fertilization [Lovoll 2006]; transcripts of complement factor D steadily increased from day 28 post-fertilization to hatch, mRNA detected at day 28, peaking at day 84 and 98 post-fertilization observed, immunohistological detection of Df protein in homogenates from all sampled time-points including day 0 post-fertilization [Lovoll 2006]
Source tissue in Oncorhynchus mykiss: egg (unfertilized) [Lovoll 2006]; embryo (hatchling) [Lovoll 2006]; embryo (transcript levels steadily increased from day 28 post-fertilization to hatch) [Lovoll 2006]; heart [Lovoll 2006]; intestine [Lovoll 2006]; kidney [Lovoll 2006]; liver [Lovoll 2006]
Molecular weight in Oncorhynchus mykiss: 290000 Da (SDS-PAGE) [Lovoll 2006]
Purification in Oncorhynchus mykiss: gel filtration [Lovoll 2006]
Names used in Oncorhynchus mykiss: Df protein [Lovoll 2006]

Protein in Megalobrama amblycephala: blunt snout bream [Ding 2019]
Natural substrates and products in Megalobrama amblycephala: complement factor B + H2O -> fragment Ba + fragment Bb [Ding 2019]
Function in Megalobrama amblycephala: physiological function (the enzyme shows antimicrobial activity against both gram-positive bacteria like Staphylococcus aureus and gram-negative bacteria like Aeromonas hydrophila) [Ding 2019]
Expression in Megalobrama amblycephala: up-regulated (after challenged with Aeromonas hydrophila, the enzyme, at both mRNA and protein levels, is upregulated in the kidney, spleen, liver and head-kidney) [Ding 2019]
Source tissue in Megalobrama amblycephala: blood (low expression) [Ding 2019]; brain (moderate expression) [Ding 2019]; gill (moderate expression) [Ding 2019]; head kidney [Ding 2019]; heart [Ding 2019]; intestine (low expression) [Ding 2019]; kidney (highest expression in the kidney in healthy adults) [Ding 2019]; liver [Ding 2019]; muscle (moderate expression) [Ding 2019]; spleen (moderate expression) [Ding 2019]
Subunits in Megalobrama amblycephala: x * 27200, calculated from amino acid sequence [Ding 2019]
pI in Megalobrama amblycephala: 6.7 (calculated from amino acid sequence) [Ding 2019]
Cloning in Megalobrama amblycephala: expressed in Escherichia coli Rosetta (DE3) cells [Ding 2019]
Purification in Megalobrama amblycephala: Ni-agarose column chromatography [Ding 2019]

Protein in Oplegnathus fasciatus: rock bream [Godahewa 2016]
Natural substrates and products in Oplegnathus fasciatus: complement factor B + H2O -> ? [Godahewa 2016]
Function in Oplegnathus fasciatus: physiological function (the enzyme is involved in immune responses in rock bream. The enzyme is vital to alternative complement pathway activation in cleaving complement factor B. This catalytic reaction forms the alternative C3 convertase that is crucial for complement-mediated pathogenesis) [Godahewa 2016]
Expression in Oplegnathus fasciatus: up-regulated (the enzyme is immunologically upregulated by lipopolysaccharide (12 h post injection), Streptococcus iniae (12 h post infection), rock bream iridovirus (6-12 h post infection), and poly I:C (6 h post injection) in spleen tissue) [Godahewa 2016]
Source tissue in Oplegnathus fasciatus: gill (moderate expression) [Godahewa 2016]; heart (moderate expression) [Godahewa 2016]; intestine (moderate expression) [Godahewa 2016]; kidney (moderate expression) [Godahewa 2016]; liver (high expression) [Godahewa 2016]; muscle (marginal expression) [Godahewa 2016]; spleen (predominant expression) [Godahewa 2016]
Subunits in Oplegnathus fasciatus: x * 30000, SDS-PAGE [Godahewa 2016]
pI in Oplegnathus fasciatus: 5.5 (calculated from amino acid sequence) [Godahewa 2016]
Cloning in Oplegnathus fasciatus: expressed in Escherichia coli BL21(DE3) cells [Godahewa 2016]
Purification in Oplegnathus fasciatus: amylose resin column chromatography [Godahewa 2016]
Names used in Oplegnathus fasciatus: CFD [Godahewa 2016]

Protein in Paralichthys olivaceus: C9D6Z6 [Kong 2009]
Expression in Paralichthys olivaceus: up-regulated (expression of PoDAK increases in kidney, liver, spleen upon infection with viral hemorrhagic septicemia virus or bacterial infection with Streptococcus iniae) [Kong 2009]
Source tissue in Paralichthys olivaceus: gill (high mRNA expression determined by real-time RT-PCR) [Kong 2009]; heart (high mRNA expression determined by real-time RT-PCR) [Kong 2009]; intestine (moderate mRNA expression determined by real-time RT-PCR) [Kong 2009]; kidney (moderate mRNA expression determined by real-time RT-PCR) [Kong 2009]; liver (moderate mRNA expression determined by real-time RT-PCR) [Kong 2009]; muscle (moderate mRNA expression determined by real-time RT-PCR) [Kong 2009]; spleen (moderate mRNA expression determined by real-time RT-PCR) [Kong 2009]; stomach (moderate mRNA expression determined by real-time RT-PCR) [Kong 2009]
Post-translational modification in Paralichthys olivaceus: proteolytic modification (cleavage site for the signal sequence of PoDAK is predicted between Gys24 and Ile25) [Kong 2009]
Molecular weight in Paralichthys olivaceus: 30020 Da (deduced from cDNA) [Kong 2009]
Names used in Paralichthys olivaceus: complement factor D/adipsin and kallikrein-like serine protease [Kong 2009]; PoDAK [Kong 2009]

Protein in Macaca fascicularis: studied in [Katschke 2012]
Natural substrates and products in Macaca fascicularis: complement component C3bB + H2O -> ? [Katschke 2012]
Inhibitors (-) in Macaca fascicularis: anti-factor D Fab fragment (an Escherichia coli-expressed, humanized Fab fragment, derived from monoclonal antibody 166-32, and designed as specific enzyme inhibitor targeting the exosite. Anti-factor D Fab fragment prevents factor D-mediated proteolytic activation of its macromolecular substrate C3bB, but not proteolysis of a small synthetic substrate, indicating that the inhibitor does not block access of the substrate to the catalytic site, binding structure and inhibitory mechanism, overview. The structures show that the AFD-binding site includes surface loops of the enzyme that form part of the enzyme's exosite. Anti-factor D Fab fragment inhibits the enzyme proteolytic function by interfering with macromolecular substrate access rather than by inhibiting the enzyme catalysis) [Katschke 2012]
Function in Macaca fascicularis: physiological function (targeting of the enzyme's exosite causes inhibition of the pathway complement activation) [Katschke 2012]
Crystal structure in Macaca fascicularis: purified enzyme in complex with anti-factor D Fab fragment, sitting drop vapor diffusion method, 20 mg/ml protein in 20 mM HEPES, pH 7.2, and 200 mM NaCl, is mixed with an equal volume of crystallization buffer containing 0.1 M MES, pH 6.5, 25% PEG monomethyl ether 550, 0.01 M zinc sulfate, and 3% 6-aminohexanoic acid, 1 day, 19°C, X-ray diffraction structure determination and analysis at 2.3 A resolution [Katschke 2012]
Application in Macaca fascicularis: drug development (the enzyme's exosite is a target for design of specific inhibitors for inhibition of the pathway complement activation in advanced dry age-related macular degeneration) [Katschke 2012]
Names used in Macaca fascicularis: factor D [Katschke 2012]

References:
[Reid 1981] Reid, K.B.M.; Johnson, D.M.A.; Gagnon, J.; Prohaska, R. Preparation of human factor D of the alternative pathway of complement (1981), Methods Enzymol., 80, 134-143.
[Davies 1979] Davies, A.E.; Zalut, C.; Rosen, F.S.; Alper, C.A. Human factor D of the alternative complement pathway. Physicochemical characteristics and N-terminal amino acid sequence (1979), Biochemistry, 18, 5082-5087.
[Volanakis 1977] Volanakis, J.E.; Schrohenloher, R.E.; Stroud, R.M. Human factor D of the alternative complement pathway: purification and characterization (1977), J. Immunol., 119, 337-342.
[Jing 1999] Jing, H.; Macon, K.J.; Moore, D.; DeLucas, L.J.; Volanakis, J.E.; Narayana, S.V.L. Structural basis of profactor D activation: from a highly flexible zymogen to a novel self-inhibited serine protease, complement factor D (1999), EMBO J., 18, 804-814.
[Kim 1995] Kim, S.; Narayana, S.V.L.; Volanakis, J.E. Crystal structure of a complement factor D mutant expressing enhanced catalytic activity [published erratum appears in J Biol Chem 1995 Dec 29;270(52):31414 (1995), J. Biol. Chem., 270, 24399-24405.
[Cole 1997] Cole, L.B.; Chu, N.; Kilpatrick, J.M.; Volanakis, J.E.; Narayana, S.V.L.; Babu, Y.S. Structure of diisopropyl fluorophosphate-inhibited factor D (1997), Acta Crystallogr. Sect. D, 53, 143-150.
[Jing 1998] Jing, H.; Babu, Y.S.; Moore, D.; Kilpatrick, J.M.; Liu, X.Y.; Volanakis, J.E.; Narayana, S.V.L. Structures of native and complexed complement factor D: implications of the atypical His57 conformation and self-inhibitory loop in the regulation of specific serine protease activity (1998), J. Mol. Biol., 282, 1061-1081.
[Catana 1991] Catana, E.; Schifferli, J.A. Purification of human complement factor D from the peritoneal fluid of patients on chronic ambulatory peritoneal dialysis (1991), J. Immunol. Methods, 138, 265-271.
[Miyata 1990] Miyata, T.; Oda, O.; Inagi, R.; Sugiyama, S.; Miyama, A.; Maeda, K.; Nakashima, I.; Yamanaka, N. Molecular and functional identification and purification of complement component factor D from urine of patients with chronic renal failure (1990), Mol. Immunol., 27, 637-644.
[Volanakis 1993] Volanakis, J.E.; Barnum, S.R.; Kilpatrick, J.M. Purification and properties of human factor D (1993), Methods Enzymol., 223, 82-97.
[Sprong 2006] Sprong, T.; Roos, D.; Weemaes, C.; Neeleman, C.; Geesing, C.L.; Mollnes, T.E.; van Deuren, M. Deficient alternative complement pathway activation due to factor D deficiency by 2 novel mutations in the complement factor D gene in a family with meningococcal infections (2006), Blood, 107, 4865-4870.
[Oda 2004] Oda, O.; Nagaya, T.; Ogawa, H. Analysis of protein absorbed by LDL column (Liposorber) with special reference to complement component factor D (2004), Clin. Chim. Acta, 342, 155-160.
[Harris 2005] Harris, C.L.; Abbott, R.J.; Smith, R.A.; Morgan, B.P.; Lea, S.M. Molecular dissection of interactions between components of the alternative pathway of complement and decay accelerating factor (CD55) (2005), J. Biol. Chem., 280, 2569-2578.
[Elliott 2004] Elliott, M.K.; Jarmi, T.; Ruiz, P.; Xu, Y.; Holers, V.M.; Gilkeson, G.S. Effects of complement factor D deficiency on the renal disease of MRL/lpr mice (2004), Kidney Int., 65, 129-138.
[Recinos 2004] Recinos, A.; Carr, B.K.; Bartos, D.B.; Boldogh, I.; Carmical, J.R.; Belalcazar, L.M.; Brasier, A.R. Liver gene expression associated with diet and lesion development in atherosclerosis-prone mice: induction of components of alternative complement pathway (2004), Physiol. Genomics, 19, 131-142.
[Lovoll 2006] Lovoll, M.; Kilvik, T.; Boshra, H.; Bogwald, J.; Sunyer, J.O.; Dalmo, R.A. Maternal transfer of complement components C3-1, C3-3, C3-4, C4, C5, C7, Bf, and Df to offspring in rainbow trout (Oncorhynchus mykiss) (2006), Immunogenetics, 58, 168-179.
[Li 2009] Li, L.; Liu, B.; Li, X.; Yang, S.; Xiao, J.; Chen, M.; Zhang, Y.; Ma, J. Vascular endothelial growth factor D and intratumoral lymphatics as independent prognostic factors in epithelial ovarian carcinoma (2009), Anat. Rec. (Hoboken), 292, 562-569.
[Schaefer 2008] Schaefer, G.; Wissmann, C.; Hertel, J.; Lunyak, V.; Hoecker, M. Regulation of vascular endothelial growth factor D by orphan receptors hepatocyte nuclear factor-4 alpha and chicken ovalbumin upstream promoter transcription factors 1 and 2 (2008), Cancer Res., 68, 457-466.
[Liu 2008] Liu, G.; Changsirikulchai, S.; Hudkins, K.L.; Banas, M.C.; Kowalewska, J.; Yang, X.; Wietecha, T.A.; Volpone, J.; Gilbertson, D.G.; Alpers, C.E. Identification of platelet-derived growth factor D in human chronic allograft nephropathy (2008), Hum. Pathol., 39, 393-402.
[Toivanen 2009] Toivanen, P.I.; Nieminen, T.; Viitanen, L.; Alitalo, A.; Roschier, M.; Jauhiainen, S.; Markkanen, J.E.; Laitinen, O.H.; Airenne, T.T.; Salminen, T.A.; Johnson, M.S.; Airenne, K.J.; Ylae-Herttuala, S. Novel vascular endothelial growth factor D (VEGF-D) variants with increased biological activity (2009), J. Biol. Chem., 284, 16037-1648.
[Kinnunen 2009] Kinnunen, K.; Kalesnykas, G.; Maehoenen, A.J.; Laidinen, S.; Holma, L.; Heikura, T.; Airenne, K.; Uusitalo, H.; Ylae-Herttuala, S. Baculovirus is an efficient vector for the transduction of the eye: comparison of baculovirus- and adenovirus-mediated intravitreal vascular endothelial growth factor D gene transfer in the rabbit eye (2009), J. Gene Med., 11, 382-389.
[Ahmad 2011] Ahmad, A.; Wang, Z.; Kong, D.; Ali, R.; Ali, S.; Banerjee, S.; Sarkar, F.H. Platelet-derived growth factor-D contributes to aggressiveness of breast cancer cells by up-regulating Notch and NF-kappaB signaling pathways (2011), Breast Cancer Res. Treat., 126, 15-25.
[Glasgow 2009] Glasgow, C.G.; Avila, N.A.; Lin, J.P.; Stylianou, M.P.; Moss, J. Serum vascular endothelial growth factor-D levels in patients with lymphangioleiomyomatosis reflect lymphatic involvement (2009), Chest, 135, 1293-1300.
[Kong 2009] Kong, H.J.; Hong, G.E.; Nam, B.H.; Kim, Y.O.; Kim, W.J.; Lee, S.J.; Lee, N.S.; Do, J.W.; Cho, H.K.; Cheong, J.; Lee, C.H.; Kim, K.K. An immune responsive complement factor D/adipsin and kallikrein-like serine protease (PoDAK) from the olive flounder Paralichthys olivaceus (2009), Fish Shellfish Immunol., 27, 486-492.
[Hu 2010] Hu, J.; Ye, H.; Fu, A; Chen, X.; Wang, Y.; Chen, X.; Ye, X.; Xiao, W.; Duan, X.; Wei, Y.; Chen, L. Deguelin-an inhibitor to tumor lymphangiogenesis and lymphatic metastasis by down-regulation of vascular endothelial cell growth factor-D in lung tumor model (2010), Int. J. Cancer, 127, 2455-2466.
[Takahashi 2010] Takahashi, M.; Ishida, Y.; Iwaki, D.; Kanno, K.; Suzuki, T.; Endo, Y.; Homma, Y.; Fujita, T. Essential role of mannose-binding lectin-associated serine protease-1 in activation of the complement factor D (2010), J. Exp. Med., 207, 29-37.
[Deng 2009] Deng, J.; Liang, H.; Sun, D.; Pan, Y.; Wang, B.; Guo, Y. Vascular endothelial growth factor-D is correlated with hepatic metastasis from gastric cancer after radical gastrectomy (2009), Surgery, 146, 896-905.
[Forneris 2010] Forneris, F.; Ricklin, D.; Wu, J.; Tzekou, A.; Wallace, R.; Lambris, J.; Gros, P. Structures of C3b in complex with factors B and D give insight into complement convertase formation (2010), Science, 330, 1816-1820.
[Forneris 2014] Forneris, F.; Burnley, B.T.; Gros, P. Ensemble refinement shows conformational flexibility in crystal structures of human complement factor D (2014), Acta Crystallogr. Sect. D, 70, 733-743.
[Katschke 2012] Katschke, K.J.; Wu, P.; Ganesan, R.; Kelley, R.F.; Mathieu, M.A.; Hass, P.E.; Murray, J.; Kirchhofer, D.; Wiesmann, C.; van Lookeren Campagne, M. Inhibiting alternative pathway complement activation by targeting the factor D exosite (2012), J. Biol. Chem., 287, 12886-12892.
[Degn 2014] Degn, SE.; Jensenius, J.C.; Thiel, S. The pro-Factor D cleaving activity of MASP-1/-3 is not required for alternative pathway function (2014), J. Immunol., 192, 5448-5449.
[Cresci 2015] Cresci, G.A.; Allende, D.; McMullen, M.R.; Nagy, L.E. Alternative complement pathway component Factor D contributes to efficient clearance of tissue debris following acute CCl4-induced injury (2015), Mol. Immunol., 64, 9-17.
[Vulpetti 2018] Vulpetti, A.; Ostermann, N.; Randl, S.; Yoon, T.; Mac Sweeney, A.; Cumin, F.; Lorthiois, E.; Ruedisser, S.; Erbel, P.; Maibaum, J. Discovery and design of first benzylamine-based ligands binding to an unlocked conformation of the complement factor D (2018), ACS Med. Chem. Lett., 9, 490-495 .
[McCullough 2018] McCullough, R.L.; McMullen, M.R.; Sheehan, M.M.; Poulsen, K.L.; Roychowdhury, S.; Chiang, D.J.; Pritchard, M.T.; Caballeria, J.; Nagy, L.E. Complement factor D protects mice from ethanol-induced inflammation and liver injury (2018), Am. J. Physiol. Gastrointest. Liver Physiol., 315, G66-G79 .
[Ezure 2019] Ezure, T.; Sugahara, M.; Amano, S. Senescent dermal fibroblasts negatively influence fibroblast extracellular matrix-related gene expression partly via secretion of complement factor D (2019), Biofactors, 45, 556-562 .
[Godahewa 2016] Godahewa, G.I.; Perera, N.C.; Bathige, S.D.; Nam, B.H.; Noh, J.K.; Lee, J. Complement factor D homolog involved in the alternative complement pathway of rock bream (Oplegnathus fasciatus) Molecular and functional characterization and immune responsive mRNA expression analysis (2016), Fish Shellfish Immunol., 55, 423-433 .
[Ding 2019] Ding, M.; Fan, J.; Wang, W.; Wang, H.; Liu, H. Molecular characterization, expression and antimicrobial activity of complement factor D in Megalobrama amblycephala (2019), Fish Shellfish Immunol., 89, 43-51 .
[Huang 2015] Huang, W.; Kim, H.R. Dynamic regulation of platelet-derived growth factor D (PDGF-D) activity and extracellular spatial distribution by matriptase-mediated proteolysis (2015), J. Biol. Chem., 290, 9162-9170 .
[Lorthiois 2017] Lorthiois, E.; Anderson, K.; Vulpetti, A.; Rogel, O.; Cumin, F.; Ostermann, N.; Steinbacher, S.; Mac Sweeney, A.; Delgado, O.; Liao, S.M.; Randl, S.; Ruedisser, S.; Dussauge, S.; Fettis, K.; Kieffer, L.; de Erkenez, A.; Yang, L.; Hartwieg, C.; Argikar, U.A.; La Bonte, L.R.; Newton, R.; Kansara, V.; Flohr, S.; Hommel, U.; Jaffee, B.; Maibaum, J. Discovery of highly potent and selective small-molecule reversible factor D inhibitors demonstrating alternative complement pathway inhibition in vivo (2017), J. Med. Chem., 60, 5717-5735 .
[Karki 2019] Karki, R.G.; Powers, J.; Mainolfi, N.; Anderson, K.; Belanger, D.B.; Liu, D.; Ji, N.; Jendza, K.; Gelin, C.F.; Mac Sweeney, A.; Solovay, C.; Delgado, O.; Crowley, M.; Liao, S.M.; Argikar, U.A.; Flohr, S.; La Bonte, L.R.; Lorthiois, E.L.; Vulpetti, A.; Brown, A.; Long, D.; Prentiss, M.; Gradoux, N.; de Erkenez, A.; Cumin, F.; Adams, C.; Jaffe, B.; Mogi, M. Design, synthesis, and preclinical characterization of selective factor D inhibitors targeting the alternative complement pathway (2019), J. Med. Chem., 62, 4656-4668 .
[Song 2016] Song, N.J.; Kim, S.; Jang, B.H.; Chang, S.H.; Yun, U.J.; Park, K.M.; Waki, H.; Li, D.Y.; Tontonoz, P.; Park, K.W. Small molecule-induced complement factor D (adipsin) promotes lipid accumulation and adipocyte differentiation (2016), PLoS ONE, 11, e0162228 .